Pathway: L-valine biosynthesis
Organism: Zea mays (Maize)

Class: Amino-acid biosynthesis

Sub-pathway: L-valine from pyruvate
Step 1 of 4: Acetolactate synthase 1, chloroplastic, gene ALS1, UniProt Q41768, EC 2.2.1.6
  2 pyruvate + H(+) = (2S)-2-acetolactate + CO2 [RHEA:25249]
  Cofactors: Mg(2+), thiamine diphosphate
  Location: Plastid, chloroplast
Step 1 of 4: Acetolactate synthase 2, chloroplastic, gene ALS2, UniProt Q41769, EC 2.2.1.6
  2 pyruvate + H(+) = (2S)-2-acetolactate + CO2 [RHEA:25249]
  Cofactors: Mg(2+), thiamine diphosphate
  Location: Plastid, chloroplast
